Text mining of the figure suggests these Homo sapiens genes: APC, LCK, CD28
Text mining of the figure suggests these Mus musculus genes: Apc, Lck, Cd28

Caption: CTLA-4 regulates CD28 ligand-binding while PD-1 inhibits CD28 signaling. CD28 costimulation is required for anti-PD-L1 antibodies to enhance immunity.
Paper: PD-1 and CTLA4: Two checkpoints, one pathway?. Lucy S.K. Walker. Sci Immunol. 2017 May 12;2(11):eaan3864. PMC5436606, F1
Pathway figure: PD-1 and CTLA4: Two checkpoints, one pathway?
